A glycan

Properties:
  Mass: 504.4
  Composition: (Gal)1 (Glc)2

The glycan described above: (Gal)1 (Glc)2
KEGG glycan G08969

Cross-references:
  CCSD
  GlyTouCan: G05921XS
  JCGGDB: JCGG-STR026942
